hydroxidodioxidosulfidosulfate(1-) (Homo sapiens): relations recorded in HumanCyc
The pairs below are inferred automatically from reactions and complexes. Any citations are for those, not for the pair itself.

hydroxidodioxidosulfidosulfate(1-) is produced from hydrogen sulfide.